MNXR147609: NTP phosphohydrolase

Reaction: Nucleoside triphosphate + H2O = NDP + phosphate
Not balanced or not checked.
EC numbers: 3.6.1.15 (nucleoside-triphosphate phosphatase); 3.6.1.5 (apyrase)

The same reaction in each source database:
- KEGG R02319 (NTP phosphohydrolase): Nucleoside triphosphate + H2O <=> NDP + Orthophosphate
